Hypothetical model presenting how B1/c-MET molecular complexes provide cancer cell resistance to anti-angiogenic therapies
Role of Integrins in Resistance to Therapies Targeting Growth Factor Receptors in Cancer. Elisabete Cruz da Silva, et al. Cancers (Basel). 2019 May;11(5):692. PMC6562376, F2

Hypothetical model presenting how β1/c-MET molecular complexes provide cancer cell resistance to anti-angiogenic therapies. In untreated cells, ligand-activated VEGFR-2 engages both α5β1 integrin and c-MET, impeding their physical contact. In α5β1 integrin-expressing cells, anti-angiogenic therapeutic intervention with bevacizumab decreases VEGF/VEGFR-2 binding. β1/c-MET complex formation is thus promoted, which leads to the cross-activation of both receptors and the activation of the downstream AKT signaling pathway (adapted from []).
